Lysine
Pimephales promelas, Comparative Toxicogenomics Database, MeSH D008239

Effects on cell and tissue processes:
- [N-(1,3-dimethylbutyl)-N'-phenyl-p-phenylenediamine quinone affects amino acid metabolic process] which results in decreased abundance of Lysine, in Liver (PMID 37451416)
- [N-(1,3-dimethylbutyl)-N'-phenyl-p-phenylenediamine quinone affects amino acid metabolic process] which results in increased abundance of Lysine, in Gills (PMID 37451416)
